# MMP9
Class: enzyme
Family: M10: Matrix metallopeptidase
Genes: human MMP9; mouse Mmp9; rat Mmp9

Ligands:
andecaliximab (antibody, binding, selective; pIC50 9.7; human; PMID 25961845)
(R)-ND-336 (inhibitor, inhibition; pKi 7.7; human; PMID 30212201)
AZD1236 (inhibitor, inhibition, selective; pIC50 8.4; human)
AZD6605 (inhibitor, inhibition; pIC50 8.7; human)
CGS-27023A (inhibitor, inhibition; pIC50 8.3; human; PMID 21514700)
SB-3CT (inhibitor, inhibition, selective; pKi 6.2; human)
SL422 (inhibitor, inhibition; pKi 9.1; human; PMID 11472217)
TP0556351 (inhibitor, inhibition; pIC50 5.1; human; PMID 35687819)
compound 1a [PMID: 15055993] (inhibitor, inhibition; pKi 10.2; human; PMID 15055993)
compound 29e [PMID: 23631440] (inhibitor, inhibition; pKi 8.8; human; PMID 23631440)
ilomastat (inhibitor, inhibition, non-selective; pIC50 9.0; human; PMID 35687819)
ilomastat (inhibitor, inhibition; pIC50 7.8; human; PMID 14684295)
marimastat (inhibitor, inhibition, non-selective; pIC50 8.5; human; PMID 9364582)